# CBFA2T3 (CBFA2/RUNX1 partner transcriptional co-repressor 3)

Organism: Homo sapiens
Source: CollecTRI
Content: signed transcription factor to target gene interactions collected from curated and text-mined resources

Repressed targets (1):
- ZNF652 (zinc finger protein 652): TRRUST; PMID 20116376

Targets with no sign in the literature, counted as activated by default (2):
- EPB42 (erythrocyte membrane protein band 4.2): IntAct; PMID 19799863
- TCF12 (transcription factor 12): TRRUST; PMID 18456661
